A KEGG ortholog group

Reactions catalysed:
  S-Adenosyl-L-methionine + L-Methionine <=> S-Adenosyl-L-homocysteine + S-Methyl-L-methionine (R00649)

Pathways:
  Sulfur metabolism (map00920)
  Microbial metabolism in diverse environments (map01120)

Functional classification:
  Enzymes > 2. Transferases > 2.1  Transferring one-carbon groups > 2.1.1  Methyltransferases > 2.1.1.12  this ortholog

This ortholog is methionine S-methyltransferase.
KEGG ortholog K28064
Symbol: mmtN
EC: 2.1.1.12

Cross-references:
  COG: COG4123
  GO: 0030732

References:
  Peng M et al. Insights into methionine S-methylation in diverse organisms. Nat Commun 13:2947 (2022) PMID:35618717
